# XPC mutation
KEGG variant 7508v1, Homo sapiens
Type: Loss of function
Gene: XPC  XPC complex subunit, DNA damage recognition and repair factor

## Variations
mutations; OmimVar: 613208

## Networks
Nucleotide excision repair (nt06502)

## Diseases
Xeroderma pigmentosum (H01428)

## References
Li L et al. Characterization of molecular defects in xeroderma pigmentosum group C. Nat Genet 5:413-7 (1993) PMID:8298653
